# P2RY1
Organism: Homo sapiens
Protein name: P2Y purinoceptor 1

Ligands in cell-cell communication lists:
- ADP: listed by MEBOCOST, MetaLinksDB; metabolite receptor; metabolite activation; metabolite binding; score 995; PMID 24335194
- Adenosine triphosphate: listed by MEBOCOST, MetaLinksDB; metabolite receptor; metabolite activation; metabolite inhibition; metabolite binding; score 999; PMID 24335194
- AGT (Angiotensinogen): listed by NicheNet v1; predicted
- AVP (Vasopressin-neurophysin 2-copeptin): listed by NicheNet v1; predicted
- Adenine: listed by MetaLinksDB; metabolite activation; score 931
- Adenosine: listed by MetaLinksDB; metabolite activation; score 953
- Adenosine monophosphate: listed by MetaLinksDB; metabolite binding; score 522
- CCK (Cholecystokinin): listed by NicheNet v1; predicted
- EDN1 (Endothelin-1): listed by NicheNet v1; predicted
- EDN2 (Endothelin-2): listed by NicheNet v1; predicted
- EDN3 (Endothelin-3): listed by NicheNet v1; predicted
- F2 (Prothrombin): listed by NicheNet v1; predicted
- GAST (Gastrin): listed by NicheNet v1; predicted
- GCG (Pro-glucagon): listed by NicheNet v1; predicted
- GHRL (Appetite-regulating hormone): listed by NicheNet v1; predicted
- GNRH1 (Progonadoliberin-1): listed by NicheNet v1; predicted
- GRP (Gastrin-releasing peptide): listed by NicheNet v1; predicted
- Guanosine diphosphate: listed by MetaLinksDB; metabolite binding; score 900
- Guanosine triphosphate: listed by MetaLinksDB; metabolite binding; score 932
- HCRT (Hypocretin neuropeptide precursor): listed by NicheNet v1; predicted
- NMB (Neuromedin-B): listed by NicheNet v1; predicted
- NPFF (Pro-FMRFamide-related neuropeptide FF): listed by NicheNet v1; predicted
- NTS (Neurotensin/neuromedin N): listed by NicheNet v1; predicted
- OXT (Oxytocin-neurophysin 1 proprotein): listed by NicheNet v1; predicted
- PMCH (Pro-MCH): listed by NicheNet v1; predicted
- PROK1 (Prokineticin-1): listed by NicheNet v1; predicted
- QRFP (Orexigenic neuropeptide QRFP): listed by NicheNet v1; predicted
- SAA1 (Serum amyloid A-1 protein): listed by NicheNet v1; predicted
- TRH (Pro-thyrotropin-releasing hormone): listed by NicheNet v1; predicted
- Trichloroethylene: listed by MetaLinksDB; metabolite inhibition; score 700
- UTS2 (Urotensin-2): listed by NicheNet v1; predicted
- UTS2B (Urotensin-2B): listed by NicheNet v1; predicted
- Uridine 5'-diphosphate: listed by MetaLinksDB; metabolite activation; score 964
- Uridine triphosphate: listed by MetaLinksDB; metabolite activation; score 933
- XCL1 (Lymphotactin): listed by NicheNet v1; predicted
- XCL2 (Cytokine SCM-1 beta): listed by NicheNet v1; predicted